Organism: Homo sapiens

Receptors in cell-cell communication lists:
1. ITGB3 (Integrin beta-3): listed by ConnectomeDB2025, ICELLNET v2, LIANA consensus, NicheNet v2, connectomeDB2020; Cell adhesion; secreted ligand; PMID 30391782

Ligand: IL32
Protein name: Interleukin-32